Organism: Escherichia coli K-12 MG1655
Source: RegulonDB 14.5
Location: 2019618-2023678, forward strand
Promoter sequences: the transcription start is the capital letter

Genes in order:
1. fliL (b1944): flagellar protein FliL
2. fliM (b1945): flagellar motor switch protein FliM
3. fliN (b1946): flagellar motor switch protein FliN
4. fliO (b1947): flagellar biosynthesis protein FliO
5. fliP (b1948): flagellar biosynthesis protein FliP
6. fliQ (b1949): flagellar biosynthesis protein FliQ
7. fliR (b1950): flagellar biosynthesis protein FliR

Transcription units:
- fliL, fliM, fliN, fliO, fliP, fliQ, fliR, from promoter fliLp2 (sigma28), start -23 from fliL, sequence ccgcgtcttttccccgctttgttgcgctcaagacgcaggataattagccgataagcagtaGcgacacaggaagaccgcaac. Weak evidence, PMID 8282695, 8157599, 31271063.
- fliL, fliM, fliN, fliO, fliP, fliQ, fliR, from promoter fliLp1 (sigma70), start -34 from fliL, sequence agcaccgtaatccgcgtcttttccccgctttgttgcgctcaagacgcaggataattagccGataagcagtagcgacacagg; activated by FlhDC. Weak evidence, PMID 8282695, 8157599, 31271063.

Operon: fliLMNOPQR
